Organism: Aliivibrio fischeri (strain ATCC 700601 / ES114) (Vibrio fischeri)

Sub-pathway: CO(2) and NH(3) from urea (urease route)
Step 1 of 1: Urease subunit gamma, gene ureA (VF_0675), UniProt Q5E726, EC 3.5.1.5
  urea + 2 H2O + H(+) = hydrogencarbonate + 2 NH4(+) [RHEA:20557]
  Location: Cytoplasm
  Evidence for the pathway: by sequence model
Step 1 of 1: Urease subunit beta, gene ureB (VF_0674), UniProt Q5E727, EC 3.5.1.5
  urea + 2 H2O + H(+) = hydrogencarbonate + 2 NH4(+) [RHEA:20557]
  Location: Cytoplasm
  Evidence for the pathway: by sequence model
Step 1 of 1: Urease subunit alpha, gene ureC (VF_0673), UniProt Q5E728, EC 3.5.1.5
  urea + 2 H2O + H(+) = hydrogencarbonate + 2 NH4(+) [RHEA:20557]
  Cofactors: Ni cation
  Location: Cytoplasm
  Evidence for the pathway: by sequence model

Pathway: urea degradation (nitrogen metabolism) in Aliivibrio fischeri (strain ATCC 700601 / ES114) (Vibrio fischeri).
